EC 1.13.11.20: cysteine dioxygenase (BRENDA) (part 1 of 5)
Reaction: L-cysteine + O2 = 3-sulfinoalanine
Class: Oxidoreductases > Acting on single donors with incorporation of molecular oxygen (oxygenases) > With incorporation of two atoms of oxygen
Synonyms: 3-mercaptopropionate dioxygenase, 3MDO, Arg-type CDO, BsCDO, CDO, CDO1, CDO2, CdoA, CdoB, cysteine dioxygenase, cysteine oxidase, Fe(II) cysteine dioxygenase, H16_A1614, H16_B1863, NP_251292, oxygenase, cysteine di-, PA2602
BRENDA pathways: cysteine metabolism
KEGG pathways: Cysteine and methionine metabolism; Taurine and hypotaurine metabolism
MetaCyc pathways: 3,3'-disulfanediyldipropannoate degradation; 3,3'-thiodipropanoate degradation; L-cysteine degradation I; taurine biosynthesis I

Protein:
- Rattus norvegicus, Histoplasma capsulatum, Homo sapiens, Variovorax paradoxus, Mus musculus, Bacillus sp. (in: Bacteria), Candida albicans, Mammalia, Streptomyces sp., Trichophyton mentagrophytes, Trichophyton rubrum, Azotobacter vinelandii, synthetic construct [Yamaguchi 1987, Kumar 1983, Lombardini 1969, Sakakibara 1976, Sakakibara 1973, Yamaguchi 1978, McCann 1994, Wilkinson 2002, Satsu 2003, Chai 2005, Millard 2003, Chai 2006, Simmons 2006b, Dominy 2007, Ueki 2009, Stipanuk 2009, Bruland 2009, Kleffmann 2009, Siakkou 2010, Gardner 2010, Crawford 2011, Tchesnokov 2012, Siakkou 2011, Che 2013, Driggers 2013]
- further papers [Kasperova 2013, Pierce 2015, Fischer 2018, Anandababu 2019, Mueller 2020, Fischer 2019]
- Sprague-Dawley strain male rats; Rattus norvegicus [Bagley 1994, Bagley 1995a, Kwon 2001]
- Sprague-Dawley strain male rats; Wistar strain male rats; Rattus norvegicus [Bagley 1995b]
- Wistar strain male albino rats; Rattus norvegicus [Kohashi 1978]
- Wistar strain male rats; Rattus norvegicus [Parsons 1998, Parsons 2001]
- gene cdo; Mus musculus [Blaesi 2013]
- male Sprague-Dawley rats, low enzyme level in rats fed a low protein diet, high enzyme level when low protein diet is supplemented with cysteine, homocystine, or methionine; Rattus norvegicus [Cresenzi 2003]
- male Sprague-Dawley rats, very low activity in animals fed a low protein diet, high level of enzyme in animals fed a protein, methionine, or cysteine rich diet; Rattus norvegicus [Stipanuk 2004a]
- male rats; Rattus norvegicus [Hosokawa 1990]
- male sprague-dawley rats; Rattus norvegicus [Stipanuk 2004b]
- strain PCC73102; no activity in Nostoc sp. [Dominy 2006]
- strain lacking methionine sulfoxide reductase MsrA; Mus musculus [Oien 2007]
- ADO (Q96SZ5) (cf. EC 1.13.11.19); Homo sapiens [Puerta 2019]
- BC_2617 (Q81CX4) (BC2617 has 13.0% sequence identity with rat CDO, calculated by a BLASTP alignment using VEctor NTI; BC2617); Bacillus cereus, Bacillus cereus DSM 31 [Dominy 2006]
- cdo (Q0K029) (cf. EC 1.13.11.91); Cupriavidus necator DSM 428 [Wenning 2015]
- cdo (Q0K029), H16_A1614 (Q0KB75); Cupriavidus necator H16 / ATCC 23440 / NCIB 10442 / S-10-1 [Wenning 2015]
- cdo (Q0K029), H16_A1614 (Q0KB75) (cdo (Q0K029): cf. EC 1.13.11.91); Cupriavidus necator [Wenning 2015]
- CDO1 (D1MF76); Trichophyton mentagrophytes, Trichophyton mentagrophytes TM-10 [Kasperova 2011]
- Cdo1 (P21816); Rattus norvegicus [Dominy 2006, Dominy 2008, Souness 2013, Davies 2014, Pietra 2017, Tchesnokov 2016, Faponle 2017, Driggers 2016, Forbes 2020, Attia 2018]
- Cdo1 (P21816) (native and selenomethionine-substituted cysteine dioxygnease); Rattus norvegicus [Simmons 2006a]
- Cdo1 (P60334); Mus musculus [Hirschberger 2001, McCoy 2006, Pierce 2007, Kang 2019, Asano 2018, Zhao 2019]
- CDO1 (Q16878); Homo sapiens [Ye 2007, de Visser 2009, Arjune 2015, Sallmann 2015, Li 2019, Song 2020, Yeh 2021, Kang 2019, Steventon 2018, Li 2018]
- CDO1 (Q5RLY7) (i.e. Ajellomyces capsulatus); Histoplasma capsulatum, Histoplasma capsulatum ATCC MYA-2454 [Adams 2020]
- cdo2 (Q2PFL1), cdo1 (Q2PFL2); Cyprinus carpio [Honjoh 2009]
- cdoA (O32085); Bacillus subtilis, Bacillus subtilis 168 [Driggers 2015]
- cdoA (O32085) (YubC has 18.7% sequence identity with rat CDO, calculated by a BLASTP alignment using Vector NTI; wild-type strain 168 and strain 168 YubC::pMUTIN4 and yubC, CDO activity is detectable in wild-type Bacillus subtilis during vegetative growth and increses to ~350% 10 h after sporulation induction. Neither yubC gene expression nor CDO catalytic activity can be detected in the yubC::pMUTIN4 strain.); Bacillus subtilis [Dominy 2006]
- PA2602 (Q9I0N5) (cf. EC 1.13.11.91); Pseudomonas aeruginosa, Pseudomonas aeruginosa DSM 22644 [Fellner 2016, Tchesnokov 2015]
- PCO1 (Q9LXG9), PCO4 (Q9SJI9) (PCO1 (Q9LXG9): isoform PCO1; PCO4 (Q9SJI9): isoform PCO4); Arabidopsis thaliana [White 2017]
- SCO3035 (Q9KZL0) (SCO3035 has 20.6% sequence identity with rat CDO, calculated by a BLASTP alignment using VEctor NTI; A3(2) SCO3035); Streptomyces coelicolor A3(2) SCO3035 [Dominy 2006]
- SCO5772 (O50490) (SCO5772 has 16.4% sequence identity with rat CDO, calculated by a BLASTP alignment using Vector NTI; A3(2) SCO5772); Streptomyces coelicolor A3(2) SCO5772 [Dominy 2006]
- SCO5772 (O50490), SCO3035 (Q9KZL0) (SCO5772 (O50490): SCO5772 has 16.4% sequence identity with rat CDO, calculated by a BLASTP alignment using Vector NTI; A3(2) SCO5772; SCO3035 (Q9KZL0): SCO3035 has 20.6% sequence identity with rat CDO, calculated by a BLASTP alignment using VEctor NTI; A3(2) SCO3035); Streptomyces coelicolor [Dominy 2006]

Reaction and mechanism:
- L-cysteine + O2 = 3-sulfinoalanine (Upon binding substrate, the structure of the iron site is pertubed but is still consistent with six O/N donor, indicating that cysteine may bind to the iron center, but is not bound via the sulfur atom.); Rattus norvegicus [Chai 2006]
- L-cysteine + O2 = 3-sulfinoalanine (catalytic mechanism of cysteine dioxygenase compared to the mechanism of sulfoxide synthase EgtB, EC 1.14.99.50, and its function of the active-site Tyr377 residue. In the sulfoxide syntase reaction, the conserved tyrosine residue reacts via proton-coupled electron transfer with the iron(III)-superoxo species and creates an iron(III)-hydroperoxo intermediate, thereby preventing the possible thiolate dioxygenation side reaction, detailed overview); Rattus norvegicus [Faponle 2017]
- L-cysteine + O2 = 3-sulfinoalanine (mechanism); Rattus norvegicus [Lombardini 1969]
- L-cysteine + O2 = 3-sulfinoalanine (proposed catalytic cycle of CDO enzymes: the pentacoordinated resting state structure can convert to a hexacoordinated structure by binding of water. Upon binding of molecular oxygen the water molecule is displaced and an iron(III)-superoxo structure is formed. The terminal oxygen atom of the iron(III)-superoxo group attacks the sulfur of the cysteinate group to form a ring-structure, which can homogeneously split into a sulfoxide and iron(IV)-oxo species. The sulfoxide-bound complex rotates from sulfur-bound to oxygen-bound to the iron center. The latter transfers the oxygen atom from the iron(IV)-oxo group to substrate in a final step to form cysteine sulfinic acid product complex); Rattus norvegicus [Tchesnokov 2016]
- L-cysteine + O2 = 3-sulfinoalanine (reaction mechanism); Rattus norvegicus [Driggers 2016]
- L-cysteine + O2 = 3-sulfinoalanine (reaction mechanism and structure-function analysis); Bacillus subtilis [Driggers 2015]
- L-cysteine + O2 = 3-sulfinoalanine (reaction mechanism of cysteine oxygenation by CDO enzymes and reactivity of [TpMe,PhFe(CysOEt)] towards O2, detailed quantum mechanics/molecular mechanics calculations, overview); Homo sapiens [Sallmann 2015]
- L-cysteine + O2 = 3-sulfinoalanine (reaction mechanism with internal electron transfer involving the ferric/ferrous enzyme forms, formation of a transient substrate-bound FeIII-superoxo species, overview); Mus musculus [Crawford 2011]

Natural substrates and products:
- cysteine catabolism in mammals is dependent upon cysteine dioxygenase. System for regulation of cellular cysteine levels. Evidence of abnormal or deficient CDO activity has been reported in individuals with a variety of autoimmune and neurodegenerative diseases, including rheumatoid arthritis, Parkinsons disease, Alzheimers disease, and motor neuron diseases; Rattus norvegicus [Stipanuk 2009]
- cysteine dioxygenase and methionine sulfoxide reductase are working in coordination to balance cellular antioxidant level; Mus musculus [Oien 2007]
- L-cysteine + O2 -> 3-sulfino-L-alanine (enzyme expression in the brain may have several possible functions, like the prevention of free radical production by the autooxidation of cysteine and dopamine); Rattus norvegicus [Parsons 2001]
- L-cysteine + O2 -> 3-sulfino-L-alanine (key enzyme in sulfate production, critical regulator of cellular cysteine concentration and availability of cysteine for anabolic processes); Rattus norvegicus [Stipanuk 2004a]
- L-cysteine + O2 -> 3-sulfino-L-alanine (key enzyme in sulfate production, involved in the production of sulfate for the maintenance of a metabolic barrier against the entry of airborne xenobiotics and protein synthesis); Homo sapiens [Millard 2003]
- L-cysteine + O2 -> 3-sulfino-L-alanine (key enzyme of cysteine catabolism, supplies substrate for taurine biosynthesis); Rattus norvegicus [Chai 2005]
- L-cysteine + O2 -> 3-sulfino-L-alanine (key enzyme of cysteine metabolism); Rattus norvegicus [Hosokawa 1990, Bagley 1994]
- L-cysteine + O2 -> 3-sulfino-L-alanine (key enzyme of taurine biosynthesis); Homo sapiens [Satsu 2003]
- L-cysteine + O2 -> 3-sulfino-L-alanine (key enzyme of taurine biosynthesis, provides substrate for transamination, regulation of intracellular cysteine level); Rattus norvegicus [Cresenzi 2003]
- L-cysteine + O2 -> 3-sulfino-L-alanine (liver enzyme responds to dietary protein contents, role in regulation of intracellular levels of methionine, cysteine and glutathione); Rattus norvegicus [Kohashi 1978]
- L-cysteine + O2 -> 3-sulfino-L-alanine (probable role in the mycelial to yeast phase transition); Histoplasma capsulatum [Kumar 1983]
- L-cysteine + O2 -> 3-sulfino-L-alanine (regulation of intracellular cysteine concentration); Rattus norvegicus [Stipanuk 2004b]
- L-cysteine + O2 -> 3-sulfinoalanine; Mus musculus, Rattus norvegicus, Homo sapiens, Mammalia, Bacillus sp. (in: Bacteria), Candida albicans, Streptomyces sp., Trichophyton rubrum, Histoplasma capsulatum, Trichophyton mentagrophytes, Cupriavidus necator, Cupriavidus necator DSM 428, Cupriavidus necator H16 / ATCC 23440 / NCIB 10442 / S-10-1, Bacillus subtilis, Bacillus subtilis 168 [Crawford 2011, Tchesnokov 2012, Blaesi 2013, Driggers 2013, Kasperova 2013, Arjune 2015, Wenning 2015, Davies 2014, Pietra 2017, Tchesnokov 2016, Sallmann 2015, Faponle 2017, Driggers 2016, Driggers 2015]

Substrates and products:
- 3-mercaptopropanoate is preferred over cysteine. No substrate: cysteamine; Cupriavidus necator, Cupriavidus necator DSM 428, Cupriavidus necator H16 / ATCC 23440 / NCIB 10442 / S-10-1 [Wenning 2015]
- CDO cannot catalyze the oxidation of selenocysteine; Mus musculus [Gardner 2010]
- CDO exhibits high specificity for L-cysteine, displaying little or no reactivity with D-cysteine, glutathione, L-cystine, or cysteamine; Mus musculus [Crawford 2011]
- D-cysteine, cystine, taurine, cystamine, cysteinesulfinic acid, glutathione, cysteic acid, S-methylcysteine and pyruvic acid do not serve as substrates; Histoplasma capsulatum [Kumar 1983]
- L-cystine, D-cysteine, DL-homocysteine and cysteamine do not serve as substrates; Rattus norvegicus [Sakakibara 1976]
- L-cystine, D-cysteine, carboxymethyl-L-cysteine, carboxyethyl-L-cysteine, S-methyl-L-cysteine, N-acetyl-L-cysteine, DL-homocysteine and cysteamine do not serve as substrates; Rattus norvegicus [Yamaguchi 1987]
- cysteamine does not serve as substrate, D-cysteine does not serve as substrate; Rattus norvegicus [Chai 2006]
- cysteine dioxygenase cannot catalyze the oxidation of selenocysteine. In the Cys-bound complexes, the change of the oxidation state for the Fe center is II to III to II, while the Fe center in the Sec-bound complexes remains in the II oxidation state throughout. The competition for donation of electron density with the iron ion determines the valence change and the reaction ability; Rattus norvegicus [Che 2013]
- enzyme exhibits a specificity for 3-mercaptopropanoate nearly 2 orders of magnitude greater than those for cysteine; Azotobacter vinelandii [Pierce 2015]
- enzyme is able to cleave C-F bonds. The oxidants produced at the center of the non-heme ferrite effectively oxidize adjacent coordination residues and oxidize C-Cl and even C-F bonds during the formation of dihalogen-substituted cofactors, via four elementary steps: H-abstraction, C-S bond formation, F-transfer, and C-F bond cleavage. C-F bond cleavage is the rate-determining step with an energy barrier of 18.8 kcal/mol; Homo sapiens [Song 2020]
- formation of an active CDO:cysteine substrate complex; Rattus norvegicus [Tchesnokov 2016]
- glutathione, dithiothreitol and cystine do not serve as substrates; Rattus norvegicus [Sakakibara 1973]
- homocysteine and D-Cys are no substrates; Rattus norvegicus [Driggers 2016]
- no activity with 3-mercaptopropionate by CdoB; Cupriavidus necator, Cupriavidus necator H16 / ATCC 23440 / NCIB 10442 / S-10-1 [Wenning 2015]
- no activity with selenocysteine; Mus musculus [Blaesi 2013]
- prediction of a h2-O,O-binding mode for synthetic as well as the natural enzyme, modeling of the cysteine sulfinic product complex in the active site; Homo sapiens [Sallmann 2015]
- recombinant 3MDO is able to oxidize both cysteine and 3-mercaptopropionic acid in vitro, with a marked preference for 3-mercaptopropionic acid. Substrate binding to the ferrous iron is through the thiol but each substrate may adopt different coordination geometries; Pseudomonas aeruginosa, Pseudomonas aeruginosa DSM 22644 [Tchesnokov 2015]
- 3-mercaptopropanoate + O2 -> 3-sulfinopropanoate + H+ (reaction of EC 1.13.11.91); Cupriavidus necator, Cupriavidus necator DSM 428, Cupriavidus necator H16 / ATCC 23440 / NCIB 10442 / S-10-1, Azotobacter vinelandii, Pseudomonas aeruginosa, Pseudomonas aeruginosa DSM 22644 [Wenning 2015, Pierce 2015, Fellner 2016, Tchesnokov 2015]
- 3-mercaptopropionate + O2 -> 3-sulfinopropanoate; Variovorax paradoxus [Bruland 2009]
- 3-mercaptopropionate + O2 -> 3-sulfinopropionate (3fold higher activity compared to L-cysteine. 3-Mercaptopropionate does not occur naturally in cells of strain H16); Cupriavidus necator, Cupriavidus necator DSM 428, Cupriavidus necator H16 / ATCC 23440 / NCIB 10442 / S-10-1 [Wenning 2015]
- beta-mercaptoethanol + O2 -> 2-hydroxyethanesulfinate (slight activity); Histoplasma capsulatum [Kumar 1983]
- cysteamine + O2 -> ?; Variovorax paradoxus, Azotobacter vinelandii [Bruland 2009, Pierce 2015]
- H2N-CGGAIISDFI-COOH + O2 -> H2N-(sulfino-Cys)-GGAIISDFI-COOH + H2N-(sulfono-Cys)-GGAIISDFI-COOH (synthetic 10-mer peptide corresponding to the methionine excised N termini of the ERF-VIIs RAP2.2, RAP2.12 and HRE2); Arabidopsis thaliana [White 2017]
- L-cysteine + O2 -> 3-sulfino-L-alanine; Rattus norvegicus, Homo sapiens, Streptomyces coelicolor, Bacillus subtilis, Bacillus cereus, Streptomyces coelicolor A3(2) SCO3035, Bacillus cereus DSM 31, Streptomyces coelicolor A3(2) SCO5772, Mus musculus, Cyprinus carpio, Variovorax paradoxus, Trichophyton mentagrophytes, Trichophyton mentagrophytes TM-10, Histoplasma capsulatum, Histoplasma capsulatum ATCC MYA-2454 [Hosokawa 1990, Lombardini 1969, Kohashi 1978, Sakakibara 1973, Yamaguchi 1978, Bagley 1994, McCann 1994, Bagley 1995a, Bagley 1995b, Parsons 1998, Kwon 2001, Parsons 2001, Stipanuk 2004a, Stipanuk 2004b, Satsu 2003, Chai 2005, Cresenzi 2003, Millard 2003, Dominy 2006, Chai 2006, Ye 2007, McCoy 2006, Simmons 2006b, Ueki 2009, Stipanuk 2009]
- L-cysteine + O2 -> 3-sulfino-L-alanine; further papers [Honjoh 2009, de Visser 2009, Bruland 2009, Siakkou 2010, Gardner 2010, Kasperova 2011, Adams 2020, Steventon 2018]
- L-cysteine + O2 -> 3-sulfino-L-alanine (highly specific for L-cysteine); Rattus norvegicus, Histoplasma capsulatum [Yamaguchi 1987, Kumar 1983, Sakakibara 1976]
- L-cysteine + O2 -> 3-sulfinoalanine; Azotobacter vinelandii, Pseudomonas aeruginosa, Pseudomonas aeruginosa DSM 22644 [Pierce 2015, Fellner 2016, Tchesnokov 2015]
- L-cysteine + O2 -> 3-sulfinoalanine (anaerobic CDO reaction conditions); Rattus norvegicus [Tchesnokov 2016]
- L-cysteine + O2 -> 3-sulfinoalanine (enzyme CDO-L-cysteine complex structure analysis and modeling, O2 binding structure, QM-MM simulations, detailed overview); Rattus norvegicus [Pietra 2017]
- L-cysteine + O2 -> 3-sulfinoalanine (structure of the sulfinato complex, overview); Homo sapiens [Sallmann 2015]
- N-terminal Cys of RGS4 + O2 -> N-terminal Cys-sulfinic acid of RGS4 (i.e. regulator of G-protein signalling); Homo sapiens [Puerta 2019]
- N-terminal Cys of RGS5 + O2 -> N-terminal Cys-sulfinic acid of RGS5 (i.e. regulator of G-protein signalling); Homo sapiens [Puerta 2019]
- S-carboxymethyl-L-cysteine + O2 -> ?; Homo sapiens [Steventon 2018]

References:
[Hosokawa 1990] Hosokawa, Y.; Matsumoto, A.; Oka, J.; Itakura, H.; Yamaguchi, K. Isolation and characterization of a cDNA for rat liver cysteine dioxygenase (1990), Biochem. Biophys. Res. Commun., 168, 473-478.
[Yamaguchi 1987] Yamaguchi, K.; Hosokawa, Y. Cysteine dioxygenase (1987), Methods Enzymol., 143, 395-403.
[Kumar 1983] Kumar, V.; Maresca, B.; Sacco, M.; Goewert, R.; Kobayashi, G.S.; Medoff, G. Purification and characterization of a cysteine dioxygenase from the yeast phase of Histoplasma capsulatum (1983), Biochemistry, 22, 762-768.
[Lombardini 1969] Lombardini, J.B.; Singer, T.P.; Boyer, P.D. Cystein oxygenase. II. Studies on the mechanism of the reaction with 18oxygen (1969), J. Biol. Chem., 244, 1172-1175.
[Kohashi 1978] Kohashi, N.; Yamaguchi, K.; Hosokawa, Y.; Kori, Y.; Fujii, O.; Ueda, I. Dietary control of cysteine dioxygenase in rat liver (1978), J. Biochem., 84, 159-168.
[Sakakibara 1976] Sakakibara, S.; Yamaguchi, K.; Hosokawa, Y.; Kohashi, N.; Ueda, I.; Sakamoto, Y. Purification and some properties of rat liver cysteine oxidase (cysteine dioxygenase) (1976), Biochim. Biophys. Acta, 422, 273-279.
[Sakakibara 1973] Sakakibara, S.; Yamaguchi, K.; Ueda, I. Two components of cysteine oxidase in rat liver (1973), Biochem. Biophys. Res. Commun., 52, 1093-1099.
[Yamaguchi 1978] Yamaguchi, K.; Hosokawa, Y.; Kohashi, N.; Kori, Y.; Sakakibara, S.; Ueda, I. Rat liver cysteine dioxygenase (cysteine oxidase). Further purification, characterization, and analysis of the activation and inactivation (1978), J. Biochem., 83, 479-491.
[Bagley 1994] Bagley, P.J.; Stipanuk, M.H. The activities of rat hepatic cysteine dioxygenase and cysteinesulfinate decarboxylase are regulated in a reciprocal manner in response to dietary casein level (1994), J. Nutr., 124, 2410-2421.
[McCann 1994] McCann, K.P.; Akbari, M.T.; Williams, A.C.; Ramsden, D.B. Human cysteine dioxygenase type I: primary structure derived from base sequencing of cDNA (1994), Biochim. Biophys. Acta, 1209, 107-110.
[Bagley 1995a] Bagley, P.J.; Stipanuk, M.H. Rats fed a low protein diet supplemented with sulfur amino acids have increased cysteine dioxygenase activity and increased taurine production in hepatocytes (1995), J. Nutr., 125, 933-940.
[Bagley 1995b] Bagley, P.J.; Hirschberger, L.L.; Stipanuk, M.H. Evaluation and modification of an assay procedure for cysteine dioxygenase activity: high-performance liquid chromatography method for measurement of cysteine sulfinate and demonstration of physiological relevance of cysteine dioxygenase activity in cysteine catabolism (1995), Anal. Biochem., 227, 40-48.
[Parsons 1998] Parsons, R.B.; Ramsden, D.B.; Waring, R.H.; Barber, P.C.; Williams, A.C. Hepatic localization of rat cysteine dioxygenase (1998), J. Hepatol., 29, 595-602.
[Kwon 2001] Kwon, Y.H.; Stipanuk, M.H. Cysteine regulates expression of cysteine dioxygenase and gamma-glutamylcysteine synthetase in cultured rat hepatocytes (2001), Am. J. Physiol. Endocrinol. Metab., 280, E804-815.
[Parsons 2001] Parsons, R.B.; Waring, R.H.; Williams, A.C.; Ramsden, D.B. Cysteine dioxygenase: regional localization of protein and mRNA in rat brain (2001), J. Neurosci. Res., 65, 78-84.
[Hirschberger 2001] Hirschberger, L.L.; Daval, S.; Stover, P.J.; Stipanuk, M.H. Murine cysteine dioxygenase gene: structural organization, tissue-specific expression and promoter identification (2001), Gene, 277, 153-161.
[Wilkinson 2002] Wilkinson, L.J.; Waring, R.H. Cysteine dioxygenase: modulation of expression in human cell lines by cytokines and control of sulphate production (2002), Toxicol. In Vitro, 16, 481-483.
[Stipanuk 2004a] Stipanuk, M.H.; Hirschberger, L.L.; Londono, M.P.; Cresenzi, C.L.; Yu, A.F. The ubiquitin-proteasome system is responsible for cysteine-responsive regulation of cysteine dioxygenase concentration in liver (2004), Am. J. Physiol., 286, E439-448.
[Stipanuk 2004b] Stipanuk, M.H.; Londono, M.; Hirschberger, L.L.; Hickey, C.; Thiel, D.J.; Wang, L. Evidence for expression of a single distinct form of mammalian cysteine dioxygenase (2004), Amino Acids, 26, 99-106.
[Satsu 2003] Satsu, H.; Terasawa, E.; Hosokawa, Y.; Shimizu, M. Functional characterization and regulation of the taurine transporter and cysteine dioxygenase in human hepatoblastoma HepG2 cells (2003), Biochem. J., 375, 441-447.
[Chai 2005] Chai, S.C.; Jerkins, A.A.; Banik, J.J.; Shalev, I.; Pinkham, J.L.; Uden, P.C.; Maroney, M.J. Heterologous expression, purification, and characterization of recombinant rat cysteine dioxygenase (2005), J. Biol. Chem., 280, 9865-9869.
[Cresenzi 2003] Cresenzi, C.L.; Lee, J.I.; Stipanuk, M.H. Cysteine is the metabolic signal responsible for dietary regulation of hepatic cysteine dioxygenase and glutamate cysteine ligase in intact rats (2003), J. Nutr., 133, 2697-2702.
[Millard 2003] Millard, J.; Parsons, R.B.; Waring, R.H.; Williams, A.C.; Ramsden, D.B. Expression of cysteine dioxygenase (EC 1.13.11.20) and sulfite oxidase in the human lung: a potential role for sulfate production in the protection from airborne xenobiotica (2003), Mol. Pathol., 56, 270-274.
[Dominy 2006] Dominy, J.E.; Simmons, C.R.; Karplus, P.A.; Gehring, A.M.; Stipanuk, M.H. Identification and characterization of bacterial cysteine dioxygenases: a new route of cysteine degradation for eubacteria (2006), J. Bacteriol., 188, 5561-5569.
[Chai 2006] Chai, S.C.; Bruyere, J.R.; Maroney, M.J. Probes of the catalytic site of cysteine dioxygenase (2006), J. Biol. Chem., 281, 15774-15779.
[Simmons 2006a] Simmons, C.R.; Liu, Q.; Huang, Q.; Hao, Q.; Begley, T.P.; Karplus, P.A.; Stipanuk, M.H. Crystal structure of mammalian cysteine dioxygenase. A novel mononuclear iron center for cysteine thiol oxidation (2006), J. Biol. Chem., 281, 18723-18733.
[Ye 2007] Ye, S.; Wu, X.; Wei, L.; Tang, D.; Sun, P.; Bartlam, M.; Rao, Z. An insight into the mechanism of human cysteine dioxygenase. Key roles of the thioether-bonded tyrosine-cysteine cofactor (2007), J. Biol. Chem., 282, 3391-3402.
[McCoy 2006] McCoy, J.G.; Bailey, L.J.; Bitto, E.; Bingman, C.A.; Aceti, D.J.; Fox, B.G.; Phillips, G.N. Structure and mechanism of mouse cysteine dioxygenase (2006), Proc. Natl. Acad. Sci. USA, 103, 3084-3089.
[Simmons 2006b] Simmons, C.R.; Hirschberger, L.L.; Machi, M.S.; Stipanuk, M.H. Expression, purification, and kinetic characterization of recombinant rat cysteine dioxygenase, a non-heme metalloenzyme necessary for regulation of cellular cysteine levels (2006), Protein Expr. Purif., 47, 74-81.
[Dominy 2007] Dominy, J.E.; Hwang, J.; Stipanuk, M.H. Overexpression of cysteine dioxygenase reduces intracellular cysteine and glutathione pools in HepG2/C3A cells (2007), Am. J. Physiol. Endocrinol. Metab., 293, E62-E69.
[Oien 2007] Oien, D.B.; Moskovitz, J. Ablation of the mammalian methionine sulfoxide reductase A affects the expression level of cysteine dioxygenase (2007), Biochem. Biophys. Res. Commun., 352, 556-559.
[Pierce 2007] Pierce, B.S.; Gardner, J.D.; Bailey, L.J.; Brunold, T.C.; Fox, B.G. Characterization of the nitrosyl adduct of substrate-bound mouse cysteine dioxygenase by electron paramagnetic resonance: electronic structure of the active site and mechanistic implications (2007), Biochemistry, 46, 8569-8578.
[Dominy 2008] Dominy, J.E.; Hwang, J.; Guo, S.; Hirschberger, L.L.; Zhang, S.; Stipanuk, M.H. Synthesis of amino acid cofactor in cysteine dioxygenase is regulated by substrate and represents a novel post-translational regulation of activity (2008), J. Biol. Chem., 283, 12188-12201.
[Ueki 2009] Ueki, I.; Stipanuk, M.H. 3T3-L1 adipocytes and rat adipose tissue have a high capacity for taurine synthesis by the cysteine dioxygenase/cysteinesulfinate decarboxylase and cysteamine dioxygenase pathways (2009), J. Nutr., 139, 207-214.
[Stipanuk 2009] Stipanuk, M.H.; Ueki, I.; Dominy, J.E.; Simmons, C.R.; Hirschberger, L.L. Cysteine dioxygenase: a robust system for regulation of cellular cysteine levels (2009), Amino Acids, 37, 55-63.
[Honjoh 2009] Honjoh, K.I.; Matsuura, K.; Machida, T.; Nishi, K.; Nakao, M.; Yano, T.; Miyamoto, T.; Iio, M. Enhancement of menadione stress tolerance in yeast by accumulation of hypotaurine and taurine: co-expression of cDNA clones, from Cyprinus carpio, for cysteine dioxygenase and cysteine sulfinate decarboxylase in Saccharomyces cerevisiae (2009), Amino Acids, 38, 1173-1183.
[de Visser 2009] de Visser, S. Elucidating enzyme mechanism and intrinsic chemical properties of short-lived intermediates in the catalytic cycles of cysteine dioxygenase and taurine/alpha-ketoglutarate dioxygenase (2009), Coord. Chem. Rev., 253, 754-768.
[Bruland 2009] Bruland, N.; Wuebbeler, J.H.; Steinbuechel, A. 3-mercaptopropionate dioxygenase, a cysteine dioxygenase homologue, catalyzes the initial step of 3-mercaptopropionate catabolism in the 3,3-thiodipropionic acid-degrading bacterium variovorax paradoxus (2009), J. Biol. Chem., 284, 660-672.
[Kleffmann 2009] Kleffmann, T.; Jongkees, S.A.; Fairweather, G.; Wilbanks, S.M.; Jameson, G.N. Mass-spectrometric characterization of two posttranslational modifications of cysteine dioxygenase (2009), J. Biol. Inorg. Chem., 14, 913-921.
[Siakkou 2010] Siakkou, E.; Wilbanks, S.M.; Jameson, G.N. Simplified cysteine dioxygenase activity assay allows simultaneous quantitation of both substrate and product (2010), Anal. Biochem., 405, 127-131.
[Gardner 2010] Gardner, J.D.; Pierce, B.S.; Fox, B.G.; Brunold, T.C. Spectroscopic and computational characterization of substrate-bound mouse cysteine dioxygenase: nature of the ferrous and ferric cysteine adducts and mechanistic implications (2010), Biochemistry, 49, 6033-6041.
[Kasperova 2011] Kasperova, A.; Kunert, J.; Horynova, M.; Weigl, E.; Sebela, M.; Lenobel, R.; Raska, M. Isolation of recombinant cysteine dioxygenase protein from Trichophyton mentagrophytes (2011), Mycoses, 54, e456-462.
[Crawford 2011] Crawford, J.A.; Li, W.; Pierce, B.S. Single turnover of substrate-bound ferric cysteine dioxygenase with superoxide anion: enzymatic reactivation, product formation, and a transient intermediate (2011), Biochemistry, 50, 10241-10253.
[Tchesnokov 2012] Tchesnokov, E.P.; Wilbanks, S.M.; Jameson, G.N.L. A strongly bound high-spin iron(II) coordinates cysteine and homocysteine in cysteine dioxygenase (2012), Biochemistry, 51, 257-264.
[Blaesi 2013] Blaesi, E.J.; Gardner, J.D.; Fox, B.G.; Brunold, T.C. Spectroscopic and computational characterization of the NO adduct of substrate-bound Fe(II) cysteine dioxygenase: insights into the mechanism of O2 activation (2013), Biochemistry, 52, 6040-6051.
[Souness 2013] Souness, R.J.; Kleffmann, T.; Tchesnokov, E.P.; Wilbanks, S.M.; Jameson, G.B.; Jameson, G.N. Mechanistic implications of persulfenate and persulfide binding in the active site of cysteine dioxygenase (2013), Biochemistry, 52, 7606-7617.
[Siakkou 2011] Siakkou, E.; Rutledge, M.T.; Wilbanks, S.M.; Jameson, G.N.L. Correlating crosslink formation with enzymatic activity in cysteine dioxygenase (2011), Biochim. Biophys. Acta, 1814, 2003-2009.
[Che 2013] Che, X.; Gao, J.; Liu, Y.; Liu, C. Metal vs. chalcogen competition in the catalytic mechanism of cysteine dioxygenase (2013), J. Inorg. Biochem., 122, 1-7.
[Driggers 2013] Driggers, C.M.; Cooley, R.B.; Sankaran, B.; Hirschberger, L.L.; Stipanuk, M.H.; Karplus, P.A. Cysteine dioxygenase structures from pH 4 to 9: consistent Cys-persulfenate formation at intermediate pH and a Cys-bound enzyme at higher pH (2013), J. Mol. Biol., 425, 3121-3136.
[Kasperova 2013] Kasperova, A.; Kunert, J.; Raska, M. The possible role of dermatophyte cysteine dioxygenase in keratin degradation (2013), Med. Mycol., 51, 449-454.
[Arjune 2015] Arjune, S.; Schwarz, G.; Belaidi, A.A. Involvement of the Cys-Tyr cofactor on iron binding in the active site of human cysteine dioxygenase (2015), Amino Acids, 47, 55-63 .
[Wenning 2015] Wenning, L.; Stoeveken, N.; Wuebbeler, J.H.; Steinbuechel, A. Substrate and cofactor range differences of two cysteine dioxygenases from Ralstonia eutropha H16 (2015), Appl. Environ. Microbiol., 82, 910-921 .
[Davies 2014] Davies, C.G.; Fellner, M.; Tchesnokov, E.P.; Wilbanks, S.M.; Jameson, G.N. The Cys-Tyr cross-link of cysteine dioxygenase changes the optimal pH of the reaction without a structural change (2014), Biochemistry, 53, 7961-7968 .
[Pietra 2017] Pietra, F. On the dynamical behavior of the cysteine dioxygenase-L-cysteine complex in the presence of free dioxygen and L-cysteine (2017), Chem. Biodivers., 14, e1700290 .
[Tchesnokov 2016] Tchesnokov, E.P.; Faponle, A.S.; Davies, C.G.; Quesne, M.G.; Turner, R.; Fellner, M.; Souness, R.J.; Wilbanks, S.M.; de Visser, S.P.; Jameson, G.N. An iron-oxygen intermediate formed during the catalytic cycle of cysteine dioxygenase (2016), Chem. Commun. (Camb.), 52, 8814-8817 .
[Sallmann 2015] Sallmann, M.; Kumar, S.; Chernev, P.; Nehrkorn, J.; Schnegg, A.; Kumar, D.; Dau, H.; Limberg, C.; de Visser, S.P. Structure and mechanism leading to formation of the cysteine sulfinate product complex of a biomimetic cysteine dioxygenase model (2015), Chemistry, 21, 7470-7479 .
[Faponle 2017] Faponle, A.S.; Seebeck, F.P.; de Visser, S.P. Sulfoxide synthase versus cysteine dioxygenase reactivity in a nonheme iron enzyme (2017), J. Am. Chem. Soc., 139, 9259-9270 .
[Driggers 2016] Driggers, C.M.; Kean, K.M.; Hirschberger, L.L.; Cooley, R.B.; Stipanuk, M.H.; Karplus, P.A. Structure-based insights into the role of the Cys-Tyr crosslink and inhibitor recognition by mammalian cysteine dioxygenase (2016), J. Mol. Biol., 428, 3999-4012 .
[Driggers 2015] Driggers, C.M.; Hartman, S.J.; Karplus, P.A. Structures of Arg- and Gln-type bacterial cysteine dioxygenase homologs (2015), Protein Sci., 24, 154-161 .
[Pierce 2015] Pierce, B.S.; Subedi, B.P.; Sardar, S.; Crowell, J.K. The ''Gln-Type'' thiol dioxygenase from Azotobacter vinelandii is a 3-mercaptopropionic acid dioxygenase (2015), Biochemistry, 54, 7477-7490 .
[Fellner 2016] Fellner, M.; Aloi, S.; Tchesnokov, E.P.; Wilbanks, S.M.; Jameson, G.N. Substrate and pH-dependent kinetic profile of 3-mercaptopropionate dioxygenase from Pseudomonas aeruginosa (2016), Biochemistry, 55, 1362-1371 .
[Tchesnokov 2015] Tchesnokov, E.P.; Fellner, M.; Siakkou, E.; Kleffmann, T.; Martin, L.W.; Aloi, S.; Lamont, I.L.; Wilbanks, S.M.; Jameson, G.N. The cysteine dioxygenase homologue from Pseudomonas aeruginosa is a 3-mercaptopropionate dioxygenase (2015), J. Biol. Chem., 290, 24424-24437 .
[White 2017] White, M.D.; Klecker, M.; Hopkinson, R.J.; Weits, D.A.; Mueller, C.; Naumann, C.; O'Neill, R.; Wickens, J.; Yang, J.; Brooks-Bartlett, J.C.; Garman, E.F.; Grossmann, T.N.; Dissmeyer, N.; Flashman, E. Plant cysteine oxidases are dioxygenases that directly enable arginyl transferase-catalysed arginylation of N-end rule targets (2017), Nat. Commun., 8, 14690 .
[Li 2019] Li, J.; Koto, T.; Davis, I.; Liu, A. Probing the Cys-Tyr cofactor biogenesis in cysteine dioxygenase by the genetic incorporation of fluorotyrosine (2019), Biochemistry, 58, 2218-2227 .
[Forbes 2020] Forbes, D.L.; Meneely, K.M.; Chilton, A.S.; Lamb, A.L.; Ellis, H.R. The 3-His metal coordination site promotes the coupling of oxygen activation to cysteine oxidation in cysteine dioxygenase (2020), Biochemistry, 59, 2022-2031 .
[Fischer 2018] Fischer, A.A.; Lindeman, S.V.; Fiedler, A.T. A synthetic model of the nonheme iron-superoxo intermediate of cysteine dioxygenase (2018), Chem. Commun. (Camb.), 54, 11344-11347 .
[Song 2020] Song, Z.; Yue, Y.; Feng, S.; Sun, H.; Li, Y.; Xu, F.; Zhang, Q.; Wang, W. Cysteine dioxygenase catalyzed C-F bond cleavage An in silico approach (2020), Chem. Phys. Lett., 750, 137449 .
[Anandababu 2019] Anandababu, K.; Ramasubramanian, R.; Wadepohl, H.; Comba, P.; Johnee Britto, N.; Jaccob, M.; Mayilmurugan, R. A structural and functional model for the tris-histidine motif in cysteine dioxygenase (2019), Chemistry, 25, 9540-9547 .
[Mueller 2020] Mueller, L.; Hoof, S.; Keck, M.; Herwig, C.; Limberg, C. Enhancing tris(pyrazolyl)borate-based models of cysteine/cysteamine dioxygenases through steric effects increased reactivities, full product characterization and hints to initial superoxide formation (2020), Chemistry, 26, 11851-11861 .
[Yeh 2021] Yeh, C.G.; Pierides, C.; Jameson, G.N.L.; de Visser, S.P. Structure and functional differences of cysteine and 3-mercaptopropionate dioxygenases A computational study (2021), Chemistry, 27, 13793-13806 .
[Kang 2019] Kang, Y.P.; Torrente, L.; Falzone, A.; Elkins, C.M.; Liu, M.; Asara, J.M.; Dibble, C.C.; DeNicola, G. Correction Cysteine dioxygenase 1 is a metabolic liability for non-small cell lung cancer (2019), eLife, 8, e45572 .
[Asano 2018] Asano, A.; Roman, H.B.; Hirschberger, L.L.; Ushiyama, A.; Nelson, J.L.; Hinchman, M.M.; Stipanuk, M.H.; Travis, A.J. Cysteine dioxygenase is essential for mouse sperm osmoadaptation and male fertility (2018), FEBS J., 285, 1827-1839 .
[Fischer 2019] Fischer, A.A.; Miller, J.R.; Jodts, R.J.; Ekanayake, D.M.; Lindeman, S.V.; Brunold, T.C.; Fiedler, A.T. Spectroscopic and computational comparisons of thiolate-ligated ferric nonheme complexes to cysteine dioxygenase second-sphere effects on substrate (analogue) positioning (2019), Inorg. Chem., 58, 16487-16499 .
[Attia 2018] Attia, A.; Silaghi-Dumitrescu, R. Nickel-substituted iron-dependent cysteine dioxygenase Implications for the dioxygenation activity of nickel model compounds (2018), Int. J. Quantum Chem., 118, e25564 .
[Zhao 2019] Zhao, J.; Han, Y.; Ma, X.; Zhou, Y.; Yuan, S.; Shen, Q.; Ye, G.; Liu, H.; Fu, P.; Zhang, G.; Qiao, B.; Liu, A. Cysteine dioxygenase regulates the epithelial morphogenesis of mammary gland via cysteine sulfinic acid (2019), iScience, 13, 173-189 .
[Adams 2020] Adams, M.A.; Shearer, G. Cysteine dioxygenase enzyme activity and gene expression in the dimorphic pathogenic fungus Histoplasma capsulatum is in both the mold and yeast morphotypes and exhibits substantial strain variation (2020), J. Fungi (Basel), 6, 24 .
[Steventon 2018] Steventon, G.B.; Khan, S.; Mitchell, S.C. Comparison of the sulfur-oxygenation of cysteine and S-carboxymethyl-l-cysteine in human hepatic cytosol and the role of cysteine dioxygenase (2018), J. Pharm. Pharmacol., 70, 1069-1077 .
[Li 2018] Li, J.; Griffith, W.P.; Davis, I.; Shin, I.; Wang, J.; Li, F.; Wang, Y.; Wherritt, D.J.; Liu, A. Cleavage of a carbon-fluorine bond by an engineered cysteine dioxygenase (2018), Nat. Chem. Biol., 14, 853-860 .
[Puerta 2019] Puerta, M.; Perata, P.; Hopkinson, R.; Flashman, E.; Licausi, F.; Ratcliffe, P. Conserved N-terminal cysteine dioxygenases transduce responses to hypoxia in animals and plants (2019), Science, 364, 65-69 .